Signed pathway graph from BioCarta. Organism: Homo sapiens.

- GH R/IRS-1 activates or gives rise to (+) IRS1; GH/GH R
- GH1 activates or gives rise to (+) IRS1; GH/GH R
- IRS1 activates or gives rise to (+) PI3K
- PI3K activates or gives rise to (+) PIP3
- GTP activates or gives rise to (+) GDP; RHEB
- CCI-779 activates or gives rise to (+) FRAP1
- FKBP12/Rapamycin activates or gives rise to (+) FRAP1
- PTEN activates or gives rise to (+) PIP2
- RPS6/eIF3/40s Ribosome subunit activates or gives rise to (+) RPS6(+)/eIF3/40s Ribosome subunit
- PPP2R5D activates or gives rise to (+) EIF4EBP1; RPS6KB1
- PDK2 activates or gives rise to (+) AKT1; PDK2; PDPK1
- AKT1 activates or gives rise to (+) FRAP1; RPS6KB1; TSC1/TSC2
- TSC1/TSC2 activates or gives rise to (+) RHEB
- RHEB activates or gives rise to (+) GDP; FRAP1
- FRAP1 activates or gives rise to (+) RPS6KB1; PPP2R5D
- RPS6KB1 activates or gives rise to (+) RPS6(+)/eIF3/40s Ribosome subunit; EIF4B
- EIF-4E/EIF-4G/EIF-4A/eIF-4B/RNA strand/eIF3/40s Ribosome subunit is a complex of RPS6(+)/eIF3/40s Ribosome subunit, EIF-4E/EIF-4G/EIF-4A/eIF-4B/RNA strand
- 40s Ribosome subunit/60s Ribosome Subunit/RNA strand is a complex of 60s Ribosome Subunit, EIF-4E/EIF-4G/EIF-4A/eIF-4B/RNA strand/eIF3/40s Ribosome subunit
- 40s Ribosome subunit/60s Ribosome Subunit/RNA strand promotes (+) translational elongation (process)
- EIF4G1 is released or formed from 60s Ribosome Subunit, EIF-4E/EIF-4G/EIF-4A/eIF-4B/RNA strand/eIF3/40s Ribosome subunit
- EIF3S10 is released or formed from 60s Ribosome Subunit, EIF-4E/EIF-4G/EIF-4A/eIF-4B/RNA strand/eIF3/40s Ribosome subunit
- EIF4A1 is released or formed from 60s Ribosome Subunit, EIF-4E/EIF-4G/EIF-4A/eIF-4B/RNA strand/eIF3/40s Ribosome subunit
- EIF4B is released or formed from 60s Ribosome Subunit, EIF-4E/EIF-4G/EIF-4A/eIF-4B/RNA strand/eIF3/40s Ribosome subunit
- EIF-4E/EIF-4G/EIF-4A/eIF-4B/RNA strand is a complex of RNA strand, EIF4B, EIF-4E/EIF-4G/EIF-4A
- RPS6 is released or formed from RPS6(+)/eIF3/40s Ribosome subunit, EIF-4E/EIF-4G/EIF-4A/eIF-4B/RNA strand
- EIF4E is released or formed from FRAP1, EIF-4E/EIF4EBP, 60s Ribosome Subunit, EIF-4E/EIF-4G/EIF-4A/eIF-4B/RNA strand/eIF3/40s Ribosome subunit
- EIF-4E/EIF-4G/EIF-4A is a complex of PPP2R5D, MKNK1, EIF4A1, EIF4G1, EIF4E
- EIF-4E/EIF4EBP is a complex of EIF4E, EIF4EBP1
- EIF4EBP1 is released or formed from EIF-4E/EIF4EBP
- PDPK1 activates or gives rise to (+) PDK2; AKT1
- PIP3 activates or gives rise to (+) PIP2; PDPK1
- PIP2 activates or gives rise to (+) PIP3

Genes (20): AKT1, EIF3A, EIF4A1, EIF4B, EIF4E, EIF4EBP1, EIF4G1, GH1, IRS1, MKNK1, MTOR, PDK2, PDPK1, PPP2R5D, PTEN, RHEB, RPS6, RPS6KB1, TSC1, TSC2

Pathway: mtor signaling pathway